# PPAPDC1A (Phospholipid phosphatase 4, Q5VZY2), Homo sapiens

Lipid metabolism enzyme curated in SwissLipids (SLP:000000605). Curated reactions: 3.

1. H2O + 1,2-dioctanoyl-sn-glycerol 3-diphosphate(3-) => 1,2-dioctanoyl-sn-glycero-3-phosphate + phosphate + H+ (RHEA:42857)
2. H2O + 1,2-dioctanoyl-sn-glycero-3-phosphate => 1,2-dioctanoyl-sn-glycerol + phosphate (RHEA:42861)
3. 1-(9Z-octadecenoyl)-sn-glycero-3-phosphate + H2O => phosphate + 1-(9Z-octadecenoyl)-sn-glycerol (RHEA:39836)